C-1027 biosynthetic gene cluster (DoBISCUIT) (part 3 of 4)

Organism: Streptomyces globisporus; strain C-1027

- sgcC4 (C1027_00330, AY048670 40981-39362, -): 4-methylideneimidazole-5-one(MIO)-dependent tyrosine aminomutase. (S)-3-chloro-4,5-dihydroxy-beta-phenylalanine; 3.4 other modification
  note: ORF24
  PMID 12183628: Biosynthesis of the enediyne antitumor antibiotic C-1027. (Science. , 2002) PMID 12785829: A novel 4-methylideneimidazole-5-one-containing tyrosine aminomutase in enediyne antitumor antibiotic C-1027 biosynthesis. (J Am Chem Soc. , 2003) PMID 14580219: Kinetic analysis of the 4-methylideneimidazole-5-one-containing tyrosine aminomutase in enediyne antitumor antibiotic C-1027 biosynthesis. (Biochemistry. , 2003) PMID 16104723: Biosynthesis of the beta-amino acid moiety of the enediyne antitumor antibiotic C-1027 featuring beta-amino acyl-S-carrier protein intermediates. (J Am Chem Soc. , 2005) PMID 17516659: The structure of L-tyrosine 2,3-aminomutase from the C-1027 enediyne antitumor antibiotic biosynthetic pathway. (Biochemistry. , 2007) PMID 18078753: Design and characterization of mechanism-based inhibitors for the tyrosine aminomutase SgTAM. (Bioorg Med Chem Lett. , 2008) PMID 20577998: Probing the active site of MIO-dependent aminomutases, key catalysts in the biosynthesis of beta-amino acids incorporated in secondary metabolites. (Biopolymers. , 2010) Curator's comment: [PMID:12183628] C-1027の生合成遺伝子クラスターの報告 sgcC to sgcC5, encoding beta-amino biosynthesis. 機能解析はしていない。 aminomutase(SgcC4)としている。 [PMID:12785829] sgcC4欠損株、C-1027の生産ができなかったことからC-1027の生合成に必須だとしている。 SgcC4をECOで発現、精製。過剰発現株作製。 酵素学的な解析から、SgcC4はl-tyrosineを(S)-beta-tyrosineへ変換する酵素であり、活性部位で4-methylideneimidazole-5-one (MIO)を利用することが証明された。これはborohydride and cyanide inhibition studiesやsite-directed mutagene
- sgcC1 (C1027_00340, AY048670 43692-41047, -): non-ribosomal peptide synthetase adenylation domain protein. (S)-3-chloro-4,5-dihydroxy-beta-phenylalanine; 1.2 NRPS
  note: ORF25
  modules and substrates: B1 L-alpha-tyrosine
  domain order (lower case is inactive): A
  PMID 12183628: Biosynthesis of the enediyne antitumor antibiotic C-1027. (Science. , 2002) PMID 16104723: Biosynthesis of the beta-amino acid moiety of the enediyne antitumor antibiotic C-1027 featuring beta-amino acyl-S-carrier protein intermediates. (J Am Chem Soc. , 2005) PMID 16887797: Substrate specificity of the adenylation enzyme SgcC1 involved in the biosynthesis of the enediyne antitumor antibiotic C-1027. (J Biol Chem. , 2006) Curator's comment: [PMID:12183628] C-1027の生合成遺伝子クラスターの報告 sgcC1欠損株を作製、C-1027産生が見られなかったことから必須遺伝子だとしている。 sgcC to sgcC5, encoding beta-amino biosynthesis. 機能解析はしていない。 non ribosomale peptide synthetase(NRPS)-adenylation enzyme(SgcC1)としている。 [PMID:16104723] C-1027のbeta-amino acid moiety生合成の報告 sgcC1とsgcC2は大腸菌で発現・精製、過剰発現させた アミノ酸依存性のATP-[32P]PPi exchange dataから、SgcC1は(S)-beta-tyrosine特異的なbeta-amino acid-activating adenylation enzymeであることを示した。 また、FT-MSの解析から(S)-beta-tyrosineの活性化とSgcC2の(S)-beta-tyrosinylationは、(S)-beta-tyrosineのchlorinationとhydroxylationより前に行われることを示した。 [PMID:16887797] SgcC1の機能解析 SgcC1はL-alpha-tyrosineを活性化するA domainと相同性を示した。nonribosomal codesのアライメント比較から、SgcC1のAsp235とLys517はalpha-amino and the carboxylate groupsと相互作用すると推測された。また、SgcC1の基質特異性は、alpha-amino acidsではなくbeta-phenyl-alanine or beta-tyrosine analogsのみを認識、特に(S)-beta-tyrosineがSgcC1の基質としてもっとも好ましかった。 InterProで示されたN末端のC domainに関しては本文中ふれていない。
- sgcB4 (C1027_00350, AY048670 43940-46018, +): hypothetical protein. 5.4 hypothetical protein
  note: ORF27
  PMID 12183628: Biosynthesis of the enediyne antitumor antibiotic C-1027. (Science. , 2002) Curator's comment: C-1027の生合成遺伝子クラスターの報告 Fig.2のclusterで記載されているのみ。 Related Reference ACC Q53902 NITE Actino_00150 PmId PMID 8636024: Production of actinorhodin-related "blue pigments" by Streptomyces coelicolor A3(2). (J Bacteriol. , 1996) Curator's comment: Streptomyces coelicolor_actII-3 Putative membrane protein actII-ORF3の破壊は、全体的な青色色素産生や排出を損なわなかった。 しかし、gamma-actinorhodin(lactone型actinorhodin)合成は廃止された。 したがって、hypothetical dehydrogenase反応がこの遺伝子の産物によって触媒されるかもしれない。 他のdehydrogenasesには似ていないが、ひとつのputative NAD binding domain(GXGXXG)を示す。
- sgcD4 (C1027_00360, AY048670 46162-47166, +): putative O-methyltransferase. benzoxazolinate; 3.2 modification methylation; EC 2.1.1.-
  note: ORF28
  PMID 12183628: Biosynthesis of the enediyne antitumor antibiotic C-1027. (Science. , 2002) PMID 18182490: Biosynthesis of the enediyne antitumor antibiotic C-1027 involves a new branching point in chorismate metabolism. (Proc Natl Acad Sci U S A. , 2008) Curator's comment: [PMID:12183628] C-1027の生合成遺伝子クラスターの報告 sgcD to sgcD6, encoding benzoxazolinate biosynthesis. 機能解析はしていない。 O-methyl transferase (SgcD4)としている。 [PMID:18182490] benzoxazolinate生合成推定経路が示されている。この論文のdiscussion内で、O-methylationに関与するORFだと推定している。SgcD4の機能解析はしていない。 Related Reference ACC Q84HC8 NITE Ncarz_00050 PmId PMID 18387946: Regiospecific O-methylation of naphthoic acids catalyzed by NcsB1, an O-methyltransferase involved in the biosynthesis of the enediyne antitumor antibiotic neocarzinostatin. (J Biol Chem. , 2008) PMID 19702337: Molecular basis of substrate promiscuity for the SAM-dependent O-methyltransferase NcsB1, involved in the biosynthesis of the enediyne antitumor antibiotic neocarzinostatin. (Biochemistry. , 2009) PMID 20735485: In vivo characterization of NcsB3 to establish the complete biosynthesis of the naphthoic acid moiety of the neocarzinostatin chromophore. (FEMS Microbiol Lett. , 2010) Curator's comment: [PMID:18387946] NcsB1の酵素学的解析論文。 in vitroで、O-methylation activity、反応速度論的解析、基質特異性など酵素学的解析をしている。その結果、NcsB1は2,7-dihydroxy-5-methyl-1-naphthoic acidを2-hydroxy-7-methoxy-5-methyl-1-naphthoic acidにするSAM-dependent O-methyltransferaseだとしている。しかしこの酵素は、様々なortho-hydoxynaphthoic acidsのhydroxy moietyを位置特異的にアルキル化
- sgcD3 (C1027_00370, AY048670 47223-48479, +): putative cytochrome P450. benzoxazolinate; 3.3 modification reduction
  note: ORF29
  PMID 12183628: Biosynthesis of the enediyne antitumor antibiotic C-1027. (Science. , 2002) PMID 18182490: Biosynthesis of the enediyne antitumor antibiotic C-1027 involves a new branching point in chorismate metabolism. (Proc Natl Acad Sci U S A. , 2008) Curator's comment: [PMID:12183628] C-1027の生合成遺伝子クラスターの報告 sgcD to sgcD6, encoding benzoxazolinate biosynthesis. 機能解析はしていない。 P450 hydroxylase (SgcD3)としている。 [PMID:18182490] benzoxazolinate生合成推定経路が示されている。この論文のdiscussion内で、hydroxlationに関与するORFだと推定している。SgcD3の機能解析はしていない。 Related Reference ACC O87605 NITE Pikro_00170 PmId PMID 9770448: A gene cluster for macrolide antibiotic biosynthesis in Streptomyces venezuelae: architecture of metabolic diversity. (Proc Natl Acad Sci U S A. , 1998) PMID 9778370: Characterization of the macrolide P-450 hydroxylase from Streptomyces venezuelae which converts narbomycin to picromycin. (Biochemistry. , 1998) PMID 9831532: Hydroxylation of macrolactones YC-17 and narbomycin is mediated by the pikC-encoded cytochrome P450 in Streptomyces venezuelae. (Chem Biol. , 1998) Curator's comment: Streptomyces venezuelae Cytochrome P450 hydroxylase PiKC_ picK pikromycin→pikC picromycin→picK pikromycin=picromycin UniProt entryにも両者が登録されている。 --- [PMID: 9770448] 12員環骨格を持つMethymycin and Neomethymycinと、14員環骨格を持つNarbomycin and Pikromycinの生合成で共有されるclusterの同定。 PikC: P450 hydroxylase pikC挿入変異株を作成し、YC-17 (at C-10 and C-12) と narbomycin (at C-12)の両方のhydroxylationを行っていることを確認している。 --- [PMID: 9778370]abstract E.coliで発現させたPicKが
- sgcL (C1027_00380, AY048670 49709-48603, -): putative oxidoreductase. 5.1 general function
  note: ORF30
  PMID 12183628: Biosynthesis of the enediyne antitumor antibiotic C-1027. (Science. , 2002) Curator's comment: C-1027の生合成遺伝子クラスターの報告 Fig.2で記載されているのみ Related Reference ACC Q6PV90 PmId PMID 15357313: Molecular cloning and identification of a novel oxygenase gene specifically induced during the growth of Rhodococcus sp. strain T104 on limonene. (J Microbiol. , 2004) Curator's comment: Rhodococcus sp. T104 Indole oxygenase limonene degradationとindigo-producing abilityとの関連を見いだし、これに関与する8,842-bp genomic DNA regionの配列解析を行ったところ、そのうちのひとつがindoleからindigo (a blue pigment)を生成する反応に関与するindole oxygenaseであった。
- sgcM (C1027_00390, AY048670 50345-51385, +): hypothetical protein. 5.4 hypothetical protein
  note: ORF31
  PMID 12183628: Biosynthesis of the enediyne antitumor antibiotic C-1027. (Science. , 2002) Curator's comment: C-1027の生合成遺伝子クラスターの報告 Fig.2にてcluster内に表示されているのみ。 特にふれていない。
- sgcN (C1027_00400, AY048670 52336-51416, -): putative oxidoreductase. 5.1 general function
  note: ORF32
  PMID 12183628: Biosynthesis of the enediyne antitumor antibiotic C-1027. (Science. , 2002) Curator's comment: C-1027の生合成遺伝子クラスターの報告 Fig.2にてcluster内に表示されているのみ 特にふれていない。 Related Reference ACC Q96NR8 PmId Curator's comment: Human_ RDH12 Retinol dehydrogenase 12 RDH11,12,14の活性を確認している。なおRDH13では活性を確認できていない。 RDH11,14もこのORF(C1027_00400)と相同性を示す。 Family/Domain FD IPR002198 Curator's comment: [IPR002198] Short-chain dehydrogenase/reductase SDR (Family)
- sgcO (C1027_00405, AY048670 52912-52361, -): hypothetical protein. 5.4 hypothetical protein
  PMID 12183628: Biosynthesis of the enediyne antitumor antibiotic C-1027. (Science. , 2002) Curator's comment: C-1027の生合成遺伝子クラスターの報告 Fig.2にてcluster内に表示されているのみ。 特に記述なし --- UniProtに該当entryなし。
- sgcP (C1027_00415, AY048670 53879-53241, -): putative acyl carrier protein. 5.1 general function
  PMID 12183628: Biosynthesis of the enediyne antitumor antibiotic C-1027. (Science. , 2002) Curator's comment: C-1027の生合成遺伝子クラスターの報告 Fig.2にてcluster内に表示されているのみ。 特に記述なし --- UniProtに該当entryなし。 Family/Domain FD IPR009081 Curator's comment: [IPR009081] Acyl carrier protein-like (Domain)
- sgcR (C1027_00420, AY048670 54226-55374, +): transcriptional repressor. 4.1 transcriptional regulator
  note: ORF34
  PMID 12183628: Biosynthesis of the enediyne antitumor antibiotic C-1027. (Science. , 2002) PMID 21250756: Improvement of the enediyne antitumor antibiotic C-1027 production by manipulating its biosynthetic pathway regulation in Streptomyces globisporus. (J Nat Prod. , 2011) Curator's comment: [PMID:1218628] C-1027の生合成遺伝子クラスターの報告 Fig.2にてcluster内に表示されているのみで、特に記述なし。 [PMID:21250756] SgcR, SgcEの機能解析 putative DNA-binding proteinsと推定されるsgcE1,sgcRの不活性化株を作製。sgcE1はC-1027の生合成に影響を与えなかったがsgcR不活性化株はC-1027とheptaeneのtitersが著しく増加した。したがって、SgcRはC-1027のnegative regulatorであることを示した。また、sgcR欠損株においてsgcR1の過剰発現させると、C-1027産生は約7倍に上がった。 SgcRは、Streptomycetes genomesの配列の中で2つの機能未知タンパクと唯一相同性を示すことから、regulatory proteinsのuncharacterized familyに属するかもしれないと推測している。
- sgcQ (C1027_00430, AY048670 56021-56875, +): putative oxidoreductases. 5.1 general function
  note: ORF35
  PMID 12183628: Biosynthesis of the enediyne antitumor antibiotic C-1027. (Science. , 2002) Curator's comment: C-1027の生合成遺伝子クラスターの報告 Fig.2にてcluster内に表示されているのみ 特にふれていない。 Family/Domain FD IPR008219 Curator's comment: [IPR008219] Proline dehydrogenase, predicted (Family)
- sgcE11 (C1027_00440, AY048670 57725-56922, -): hypothetical protein. 5.4 hypothetical protein
  note: ORF36
  PMID 12183628: Biosynthesis of the enediyne antitumor antibiotic C-1027. (Science. , 2002) Curator's comment: C-1027の生合成遺伝子クラスターの報告 Fig.2にてcluster内に表示されているのみ。 特にふれていない。
- sgcE10 (C1027_00450, AY048670 58298-57828, -): putative thioesterase. TEBC family enediyne core; 1.4 Other
  note: ORF37
  PMID 12183628: Biosynthesis of the enediyne antitumor antibiotic C-1027. (Science. , 2002) PMID 18223152: A phosphopantetheinylating polyketide synthase producing a linear polyene to initiate enediyne antitumor antibiotic biosynthesis. (Proc Natl Acad Sci U S A. , 2008) PMID 12536216: A genomics-guided approach for discovering and expressing cryptic metabolic pathways. (Nat Biotechnol. , 2003) Curator's comment: [PMID:12183628] C-1027の生合成遺伝子クラスターの報告 orf37=sgcE10 sgcE10はthioesteraseのfamilyと高い相同性を示すと記述あり。 [PMID:18223152] sgcEの機能解析 sgcEとsgcE10, ncsEとncsE10を共発現して検出される黄色色素は、1,3,5,7,9,11,13-pentadecaheptaeneであると同定された。放射同位体を用いこの生合成経路を推定している。 sgcE10の機能解析はしていない。 [PMID:12536216] warhead cassette(UNBL-UNBV-UNBU-PKSE-TEBC)はactinomyceteにおいて全てのenediyne生合成遺伝子座で保存されているが、C-1027ではTEBC(thioesterase)のみが離れて存在する。 Related Reference ACC Q8KNG2 NITE Calm_00350 PmId PMID 19357082: Structure and catalytic mechanism of the thioesterase CalE7 in enediyne biosynthesis. (J Biol Chem. , 2009) Curator's comment: Micromonospora echinospora CalE7_calE7 calE7の結晶構造解析 CalEのアミノ酸配列は、typeI, II thioesteraseの特徴を示さないが、hotdog fold thioesteraseに相同性を示す。しかし、hotdog fold thioesteraseが保存するbinding pocketの両側にあるGlu/Asp残基をこのORFは保存していない。 calE7とcalE8をcloning, E.coliにて発現・精製し、構造解析している。HPLCの解析から、CalE7はchain lengthの決定因子ではないことを示した。 構造解析からCalE7の基質はCalE8のACP domainのphosphopantetheinyl基に共有結合することが示された。 binding pocketに存在する極性アミノ酸を変異させた株から、活性に必須な残基はArg37であることを示した。そして、Tyr29や水素結合した水分子がβ-ケトカルボン酸中間体の脱炭酸に関与することが推測された。 さらに、CalE7のhomologであるsgcE10をclo
- sgcE9 (C1027_00460, AY048670 60090-58435, -): putative oxidoreductase. 5.1 general function
  note: ORF38
  PMID 12183628: Biosynthesis of the enediyne antitumor antibiotic C-1027. (Science. , 2002) Curator's comment: C-1027の生合成遺伝子クラスターの報告 SgcE6, SgcE7, SgcE9 は様々なoxidoreductaseに似ていると記述有り。 Related Reference ACC P12676 PmId PMID 2914858: Nucleotide sequence of the gene for cholesterol oxidase from a Streptomyces sp. (J Bacteriol. , 1989) PMID 10194345: Crystal structure determination of cholesterol oxidase from Streptomyces and structural characterization of key active site mutants. (Biochemistry. , 1999) Curator's comment: Streptomyces sp._choA Cholesterol oxidase EC 1.1.3.6/5.3.3.1 [24%id, 2e-13] [PMID:2914858] choA geneのシーケンス解析。 secreted cholesterol oxidaseであると推定された。 [PMID:10194345] choAの結晶構造解析 活性中心が同定されている。このORF(C1027_00460)ではE361がD、H447がHになっており一部保存されていない。 Family/Domain FD IPR000172, IPR007867 Curator's comment: [IPR000172] Glucose-methanol-choline oxidoreductase, N-terminal (Domain) [IPR007867] Glucose-methanol-choline oxidoreductase, C-terminal (Domain)
- sgcE8 (C1027_00470, AY048670 60677-60087, -): hypothetical protein. 5.4 hypothetical protein
  note: ORF39
  PMID 12183628: Biosynthesis of the enediyne antitumor antibiotic C-1027. (Science. , 2002) Curator's comment: C-1027の生合成遺伝子クラスターの報告 Fig.2にてcluster内に表示されているのみ。 特にふれていない。
- sgcR1 (C1027_00480, AY048670 60935-62014, +): transcriptional activator. 4.1 transcriptional regulator
  note: ORF40
  PMID 12183628: Biosynthesis of the enediyne antitumor antibiotic C-1027. (Science. , 2002) PMID 19159491: Role of sgcR3 in positive regulation of enediyne antibiotic C-1027 production of Streptomyces globisporus C-1027. (BMC Microbiol. , 2009) PMID 20551990: Manipulation of pathway regulation in Streptomyces globisporus for overproduction of the enediyne antitumor antibiotic C-1027. (J Antibiot (Tokyo). , 2010) PMID 21250756: Improvement of the enediyne antitumor antibiotic C-1027 production by manipulating its biosynthetic pathway regulation in Streptomyces globisporus. (J Nat Prod. , 2011) Curator's comment: [PMID:12183628] C-1027の生合成遺伝子クラスターの報告 Fig.2のclusterで記載されているのみ。 [PmId 19159491] 制御遺伝子として同定されたSgcR1,R2,R3のSgcR3に関しての機能解析。 cross-complementation studyにて、SgcR3がプロモーター領域に直接結合することでsgcR1R2の転写を活性化することを示した。 [PMID:20551990] SgcR1,SgcR2の機能解析論文。 SgcR1過剰発現株はsgcR1,sgcR2,sgcR3の過剰発現株よりも力価の改善でより効果的であったことから、SgcR1による一つ、あるいは多数の遺伝子の制御がC-1027の生産のボトルネックになっていると予想している。 sgcR1の過剰発現株では、enedyne生合成メカニズムの早期段階でheptaeneの生産を活性化した。また、sgcR2,sgcR3の過剰発現株で産生したheptaeneの力価はWTより高かったことから、SgcR1,SgcR2,SgcR3はpositiveなregulatorであると同定した。 [PMID:21250756] C-1027 regulation proteinsの解析 sgcR欠損株においてsgcR1の過剰発現させると、C-1027産生は約7倍に上がったことをみている。
- sgcR2 (C1027_00490, AY048670 62040-62894, +): AraC family transcriptional activator. 4.1 transcriptional regulator
  note: ORF41
  PMID 12183628: Biosynthesis of the enediyne antitumor antibiotic C-1027. (Science. , 2002) PMID 19159491: Role of sgcR3 in positive regulation of enediyne antibiotic C-1027 production of Streptomyces globisporus C-1027. (BMC Microbiol. , 2009) PMID 20551990: Manipulation of pathway regulation in Streptomyces globisporus for overproduction of the enediyne antitumor antibiotic C-1027. (J Antibiot (Tokyo). , 2010) Curator's comment: [PMID:12183628] C-1027の生合成遺伝子クラスターの報告 Fig.2のclusterで記載されているのみ。 遺伝子欠損の結果より、sgcB1-sgcR3がC-1027生合成クラスターであると提案している。このORFの機能解析はされていない。 [PMID:19159491] 制御遺伝子として同定されたSgcR1,R2,R3のSgcR3に関しての機能解析論文。 cross-complementation studyにて、SgcR3がプロモーター領域に直接結合することでsgcR1R2の転写を活性化することを示した。 [PMID:20551990] SgcR1,SgcR2の機能解析論文。 sgcR1,sgcR2,sgcR3の過剰発現株を各作製し、これらの株におけるC-1027とheptaene産生の変化および生物活性を見ている。 C-1027の生産にpositive activatorとして機能していることが示された。